L-lysine biosynthesis via DAP pathway in Parvibaculum lavamentivorans (strain DS-1 / DSM 13023 / NCIMB 13966)

Class: Amino-acid biosynthesis

Sub-pathway: (S)-tetrahydrodipicolinate from L-aspartate
Step 3 of 4: 4-hydroxy-tetrahydrodipicolinate synthase, gene dapA (Plav_2862), UniProt A7HX36, EC 4.3.3.7
  L-aspartate 4-semialdehyde + pyruvate = (2S,4S)-4-hydroxy-2,3,4,5-tetrahydrodipicolinate + H2O + H(+) [RHEA:34171]
  Location: Cytoplasm
  Evidence for the pathway: by sequence model
Step 4 of 4: 4-hydroxy-tetrahydrodipicolinate reductase, gene dapB (Plav_3571), UniProt A7HZ36, EC 1.17.1.8
  (S)-2,3,4,5-tetrahydrodipicolinate + NAD(+) + H2O = (2S,4S)-4-hydroxy-2,3,4,5-tetrahydrodipicolinate + NADH + H(+) [RHEA:35323]
  (S)-2,3,4,5-tetrahydrodipicolinate + NADP(+) + H2O = (2S,4S)-4-hydroxy-2,3,4,5-tetrahydrodipicolinate + NADPH + H(+) [RHEA:35331]
  Location: Cytoplasm
  Function: Catalyzes the conversion of 4-hydroxy-tetrahydrodipicolinate (HTPA) to tetrahydrodipicolinate.
  Evidence for the pathway: by sequence model

Sub-pathway: LL-2,6-diaminopimelate from (S)-tetrahydrodipicolinate (succinylase route)
Step 1 of 3: 2,3,4,5-tetrahydropyridine-2,6-dicarboxylate N-succinyltransferase, gene dapD (Plav_0267), UniProt A7HPQ7, EC 2.3.1.117
  (S)-2,3,4,5-tetrahydrodipicolinate + succinyl-CoA + H2O = (S)-2-succinylamino-6-oxoheptanedioate + CoA [RHEA:17325]
  Location: Cytoplasm
  Evidence for the pathway: by sequence model
Step 3 of 3: Succinyl-diaminopimelate desuccinylase, gene dapE (Plav_0266), UniProt A7HPQ6, EC 3.5.1.18
  N-succinyl-(2S,6S)-2,6-diaminopimelate + H2O = (2S,6S)-2,6-diaminopimelate + succinate [RHEA:22608]
  Cofactors: Zn(2+), Co(2+)
  Function: Catalyzes the hydrolysis of N-succinyl-L,L-diaminopimelic acid (SDAP), forming succinate and LL-2,6-diaminopimelate (DAP), an intermediate involved in the bacterial biosynthesis of lysine and meso-diaminopimelic acid, an essential component of bacterial cell walls.
  Evidence for the pathway: by sequence model
